Pathway figure: KEGG pathway analysis of the RIG-I-like receptor DEGs expressed in response to SAV-3 infection TO-cells
Paper: De Novo Transcriptome Analysis Shows That SAV-3 Infection Upregulates Pattern Recognition Receptors of the Endosomal Toll-Like and RIG-I-Like Receptor Signaling Pathways in Macrophage/Dendritic Like TO-Cells. Cheng Xu, et al. Viruses. 2016 Apr;8(4):114. PMC4848607, Figure 3

Caption: The KEGG pathway analysis of the RIG-I-like receptor DEGs expressed in response to SAV-3 infection TO-cells. Red squares show upregulated genes while green squares represent downregulated genes. Square having both red and green represent a mixed expression of upregulated (red) and downregulated (green) unigenes for the gene represented. Black squares show that the genes represented were not expressed in TO-cells.
